A compound

Reactions:
  this compound + NAD+ <=> Alk-2-enal + NADH + H+ (R07349, EC 1.3.1.74)
  this compound + NADP+ <=> Alk-2-enal + NADPH + H+ (R07350, EC 1.3.1.102, 1.3.1.74)
  Long-chain acyl-[acyl-carrier protein] + 2 Reduced flavodoxin + 3 Oxygen <=> Pimeloyl-[acyl-carrier protein] + this compound + 2 Oxidized flavodoxin + 3 H2O (R10123, EC 1.14.14.46)

This compound is n-Alkanal.
KEGG compound C15596

Comment:
  Generic compound in reaction hierarchy

Cross-references:
  PubChem: 17396588
